Porphyrin and chlorophyll metabolism in Synechocystis sp. PCC 6803
Subsystem of iSynCJ816, a genome-scale metabolic model of Synechocystis sp. PCC 6803. It holds 19 reactions and 19 genes.
The model file names no subsystems; reactions are grouped by the subsystem or pathway that their identifiers have in BiGG, VMH, KEGG or MetaCyc, so a group may be only a fragment of its pathway.

reaction | equation | compartment | EC | gene rule | PMID
PC20M: Precorrin-2 C20-methyltransferase | S-Adenosyl-L-methionine + Dihydrosirohydrochlorin -> S-Adenosyl-L-homocysteine + H+ + Precorrin 3 A | cytosol | 2.1.1.130 | SGL_RS07635 | -
PC17M: Precorrin-3B C17-methyltransferase | S-Adenosyl-L-methionine + Precorrin 3B -> S-Adenosyl-L-homocysteine + 3 H+ + Precorrin 4 | cytosol | 2.1.1.131 | cobJ | -
PC11M: Precorrin-4 C11-methyltransferase | S-Adenosyl-L-methionine + Precorrin 4 -> S-Adenosyl-L-homocysteine + H+ + Precorrin 5 | cytosol | 2.1.1.133 | cobM | -
PC6AR: Precorrin-6A reductase | H+ + Nicotinamide adenine dinucleotide phosphate - reduced + Precorrin 6A <-> Nicotinamide adenine dinucleotide phosphate + Precorrin 6B | cytosol | 1.3.1.54 | cobK | -
PC6YM: Precorrin-6Y C5,15-methyltransferase (decarboxylating) | 2 S-Adenosyl-L-methionine + Precorrin 6B -> 2 S-Adenosyl-L-homocysteine + CO2 + 2 H+ + Precorrin 8 | cytosol | 2.1.1.132 | SGL_RS15745 or cbiT | -
R05224_1: Hydrogenobyrinate  <=> Hydrogenobyrinate a,c diamide | 2 ATP C10H12N5O13P3 + Reduced ferredoxin + 2 L-Glutamine + H2O + Hydrogenobyrinate -> 2 ADP C10H12N5O10P2 + Oxidized ferredoxin + 2 L-Glutamate + H+ + Hydrogenobyrinate a,c diamide + Diphosphate | cytosol | - | cobB | -
CYRDAAT: Cob(I)yrinic acid a,c-diamide adenosyltransferase | ATP C10H12N5O13P3 + Cob(I)yrinate a,c diamide + H+ -> Adenosyl cobyrinate diamide + Inorganic triphosphate | cytosol | 2.5.1.17 | cobO | -
TRNFE: Transferrin: NAD+ oxidoreductase | 2 Iron (Fe3+) + Nicotinamide adenine dinucleotide - reduced -> 2 Fe2+ + H+ + Nicotinamide adenine dinucleotide | cytosol | - | Slr7059 | -
UPPDC2: Uroporphyrinogen decarboxylase (uroporphyrinogen I) | 4 H+ + Uroporphyrinogen I -> 4 CO2 + Coproporphyrinogen I | cytosol | 4.1.1.37 | SGL_RS16675 | -
MPML: Mg-protoporphyrin IX magnesium-lyase | ATP C10H12N5O13P3 + H2O + Magnesium + Protoporphyrin <-> ADP C10H12N5O10P2 + 3 H+ + Magnesium protoporphyrin + Phosphate | cytosol | 6.6.1.1 | bchI and SGL_RS04275 and bchD | -
MPOMT: S-adenosyl-L-methionine magnesium-protoporphyrin-IX O-methyltransferase | S-Adenosyl-L-methionine + Magnesium protoporphyrin -> S-Adenosyl-L-homocysteine + Magnesium protoporphyrin monomethyl ester | cytosol | 2.1.1.11 | SGL_RS16610 | -
MPOMC1: magnesium-protoporphyrin-IX 13-monomethyl ester,NADPH oxygen oxidoreductase (hydroxylating) | H+ + Magnesium protoporphyrin monomethyl ester + Nicotinamide adenine dinucleotide phosphate - reduced + O2 -> H2O + 13(1)-Hydroxy-magnesium-protoporphyrin IX 13-monomethyl ester + Nicotinamide adenine dinucleotide phosphate | cytosol | 1.14.13.81 | acsF or acsF | -
MPOMMM: Magnesium-protoporphyrin-IX 13-monomethyl ester,NADPH oxygen oxidoreductase (hydroxylating) | H+ + 13(1)-Hydroxy-magnesium-protoporphyrin IX 13-monomethyl ester + Nicotinamide adenine dinucleotide phosphate - reduced + O2 -> 2 H2O + Nicotinamide adenine dinucleotide phosphate + 13(1)-Oxo-magnesium-protoporphyrin IX 13-monomethyl ester | cytosol | 1.14.13.81 | acsF or acsF | -
MPOMOR: Magnesium-protoporphyrin-IX 13-monomethyl ester NADPH oxygen oxidoreductase (hydroxylating) | H+ + Nicotinamide adenine dinucleotide phosphate - reduced + O2 + 13(1)-Oxo-magnesium-protoporphyrin IX 13-monomethyl ester -> Divinylprotochlorophyllide + 2 H2O + Nicotinamide adenine dinucleotide phosphate | cytosol | 1.14.13.81 | acsF or acsF | -
DVOCHR: Divinyl protochlorophyllide a 8-vinyl-reductase | Divinylprotochlorophyllide + H+ + Nicotinamide adenine dinucleotide phosphate - reduced -> Nicotinamide adenine dinucleotide phosphate + Protochlorophyllide | cytosol | 1.3.1.75 | SGL_RS12255 | -
POR_1: Protochlorophyllide oxidoreductase | H+ + Nicotinamide adenine dinucleotide phosphate - reduced + Protochlorophyllide -> Chlorophyllide a + Nicotinamide adenine dinucleotide phosphate | cytosol | 1.3.1.33 | SGL_RS15440 | -
CHPHYS: Chlorophyll a synthase | Chlorophyllide a + H+ + Phytyl diphosphate -> Chlorophyll a + Diphosphate | cytosol | 2.5.1.62 | chlG | -
MPOMMM2: Magnesium-protoporphyrin-IX 13-monomethyl ester,NADPH | 13(1)-Hydroxy-magnesium-protoporphyrin IX 13-monomethyl ester + Nicotinamide adenine dinucleotide phosphate -> H+ + Nicotinamide adenine dinucleotide phosphate - reduced + 13(1)-Oxo-magnesium-protoporphyrin IX 13-monomethyl ester | cytosol | - | bchE | -
MPOMC2: magnesium-protoporphyrin-IX 13-monomethyl ester,NADPH h2o oxidoreductase (hydroxylating) | H2O + Magnesium protoporphyrin monomethyl ester + Nicotinamide adenine dinucleotide phosphate -> H+ + 13(1)-Hydroxy-magnesium-protoporphyrin IX 13-monomethyl ester + Nicotinamide adenine dinucleotide phosphate - reduced | cytosol | - | bchE | -

Genes: SGL_RS16610, SGL_RS12255, SGL_RS15440, acsF, chlG, SGL_RS07635, cobJ, cobM, cobK, SGL_RS15745, cbiT, cobB, cobO, Slr7059, SGL_RS16675, bchI, SGL_RS04275, bchD, bchE